Organism: Bacillus cereus (strain ATCC 14579 / DSM 31 / CCUG 7414 / JCM 2152 / NBRC 15305 / NCIMB 9373 / NCTC 2599 / NRRL B-3711)

Sub-pathway: AMP from IMP
Step 1 of 2: Adenylosuccinate synthetase, gene purA (BC_5468), UniProt Q814H1, EC 6.3.4.4
  IMP + L-aspartate + GTP = N(6)-(1,2-dicarboxyethyl)-AMP + GDP + phosphate + 2 H(+) [RHEA:15753]
  Cofactors: Mg(2+)
  Location: Cytoplasm
  Function: Plays an important role in the de novo pathway of purine nucleotide biosynthesis. Catalyzes the first committed step in the biosynthesis of AMP from IMP.
  Evidence for the pathway: by sequence model

Pathway: AMP biosynthesis via de novo pathway (purine metabolism) in Bacillus cereus (strain ATCC 14579 / DSM 31 / CCUG 7414 / JCM 2152 / NBRC 15305 / NCIMB 9373 / NCTC 2599 / NRRL B-3711).
